Organism: Homo sapiens
Source: UniProt family, subfamily

Members (11):
1. OPN1LW, OPN1MW, OPN1MW2, OPN1MW3, OPN1SW, OPN3, OPN4, OPN5, RGR, RHO, RRH

Category: Opsin